Catecholamine synthesis
Rattus norvegicus pathway, WikiPathways WP513
Classified as: catecholamine biosynthetic pathway

This pathway was created using information from:
* http://biocyc.org/META/new-image?type=PATHWAY&object=PWY66-301
* http://www.chem.qmul.ac.uk/iubmb/enzyme/reaction/AminoAcid/dopa.html
* http://www.chem.qmul.ac.uk/iubmb/enzyme/reaction/AminoAcid/PheTyr.html
* http://www.genome.ad.jp/dbget-bin/www_bget?pathway+map00350
* http://www.genome.jp/dbget-bin/get_pathway?org_name=rno&mapno=00400 (phenylalanine -> tyrosine)

Interactions:
- Phenylalanine -| Th (PMID 6033458)
- Phenylalanine + O2 + tetrahydrobiopterin -> L-tyrosine + 4a-hydroxy-tetrahydrobiopterin (promoted by Pah)
- L-tyrosine + O2 + tetrahydrobiopterin -> L-DOPA + 4a-hydroxy-tetrahydrobiopterin (promoted by Th)
- L-DOPA -> Dopamine + CO2 (promoted by Ddc)
- Dopamine + O2 + Ascorbate -> Noradrenaline + H2O + Dehydroascorbate (promoted by Dbh)
- Noradrenaline + AdoMet -> Adrenaline + AdoHcy (promoted by Pnmt)

Genes and proteins (5): Dbh, Pah, Th, Ddc, Pnmt

Metabolites: O2, L-DOPA, Dopamine, Adrenaline, 4a-hydroxy-tetrahydrobiopterin, Phenylalanine, Ascorbate, Noradrenaline, CO2, L-tyrosine, H2O, AdoHcy, AdoMet, tetrahydrobiopterin, Dehydroascorbate

Literature for components:
- Dbh: PMID 5846992, 14416204, 13761407
- Pah: PMID 5773277, 7779797, 12980961, 14404870, 13428782
- Th: PMID 6133218, 6033458, 14216443, 9228951
- Ddc: PMID 4536745, 14466899, 18871240, 14054806, 13462983
- Pnmt: PMID 13863458
References:
- Levin, E.Y. et al. (1960) The enzymatic conversion of 3,4-dihydroxyphenylethylamine to norepinephrine J Biol Chem. PMID 14416204
- Friedman S et al. (1965) 3,4-dihydroxyphenylethylamine beta-hydroxylase. Physical properties, copper content, and role of copper in the catalytic acttivity. J Biol Chem. PMID 5846992
- Connett RJ et al. (1970) Purification and properties of bovine phenylethanolamine N-methyltransferase. J Biol Chem. PMID 5412063
- Sekeris, C.E. (1963) Zur Tyrosinstoffwechsel der Insekten. XII. Reinigung, Eigenschaften und Substratspezifität der DOPA-Decarboxylase Hoppe-Seyler's Z. Physiol. Chem. 332. PMID 14054806
- Kaufman S (1957) The enzymic conversion of phenylalanine to tyrosine J. Biol. Chem. PMID 13428782
- Nagatsu, T. et al. (1964) Tyrosine hydroxylase. The initial step in norepinephrine biosynthesis. J. Biol. Chem. 239. PMID 14216443
- Ikeda M et al. (1967) Phenylalanine as substrate and inhibitor of tyrosine hydroxylase. Arch Biochem Biophys. PMID 6033458
- Christenson JG et al. (1972) On the identity of DOPA decarboxylase and 5-hydroxytryptophan decarboxylase (immunological titration-aromatic L-amino acid decarboxylase-serotonin-dopamine-norepinephrine). Proc Natl Acad Sci U S A. PMID 4536745
- Axelrod, J. (1962) Purification and properties of phenylethanolamine-N-methyl transferase. J.Biol.Chem. PMID 13863458
- Pigeon D et al. (1986) [Copurification of tyrosine hydroxylase from rat pheochromocytoma by protein kinase] C R Acad Sci III. PMID 2872947
- Levin Eprham Y. et al. (1961) Studies on the enzyme catalyzing the conversion of 3,4-Dihydroxyphenylethylamine to Norepinhephrine J Biol Chemistry. PMID 13761407
- Axelrod, J. (1962) Purification and properties of phenylethanolamine-N-methyl transferase. J. Biol. Chem. 237. PMID 13863458
- McGilvery, R.W. et al. (1948) The decarboxylation of L-phenylalanine by Streptococcus faecalis R. J. Biol. Chem. 174. PMID 18871240
- Goodwill KE et al. (1997) Crystal structure of tyrosine hydroxylase at 2.3 A and its implications for inherited neurodegenerative diseases. Nat Struct Biol. PMID 9228951
- Kaufman S (1959) Studies on the mechanism of the enzymatic conversion of phenylalanine to tyrosine J. Biol. Chem. PMID 14404870
- Levin, E.Y. et al. (1960) The enzymatic conversion of 3,4-dihydroxyphenylethylamine to norepinephrine. J. Biol. Chem. 235. PMID 14416204
- El Mestikawy S et al. (1983) Tyrosine hydroxylase activation in depolarized dopaminergic terminals--involvement of Ca2+-dependent phosphorylation. Nature. PMID 6133218
- Ishida Y et al. (2002) Circadian rhythm of aromatic L-amino acid decarboxylase in the rat suprachiasmatic nucleus: gene expression and decarboxylating activity in clock oscillating cells. Division of Molecular Brain Science, Department of Brain Sciences, Kobe University Graduate School of Medicine, Chuo-ku, Kobe 650-0017, Japan.. PMID 12047348
- Udenfriend, S et al. (1952) The chemical estimation of tyrosine and tyramine J. Biol. Chem. PMID 12980961
- LOVENBERG W et al. (1962) Aromatic L-amino acid decarboxylase. J Biol Chem. PMID 14466899
- Carr RT et al. (1995) Mechanism of metal-independent hydroxylation by Chromobacterium violaceum phenylalanine hydroxylase. Biochemistry. PMID 7779797
- WEISSBACH H et al. (1957) Studies on the effect of vitamin B6 on 5-hydroxytryptamine (serotonin) formation. J Biol Chem. PMID 13462983
- Guroff G et al. (1969) Phenylalanine hydroxylation by Pseudomonas species (ATCC 11299a). Nature of the cofactor. J Biol Chem. PMID 5773277